neolinustatin bioactivation

Organisms with evidence: Hevea brasiliensis, Linum usitatissimum
Source: PlantCyc 17.0

Reactions in order:
1. neolinustatin + H2O => lotaustralin + D-glucopyranose (EC 3.2.1.21; RXN-13603)
   enzyme: neolinustatinase (β-diglucosidase) [Linum usitatissimum], gene not recorded; inhibited by D-glucono-1,5-lactone (competitive); evidence: PMID 3936419. Note: Seeds of Linum usitatissimum were used to isolate linustatinase, an enzyme that was shown to catalyze the cleavage of the cyanogenic diglucosides linustatin and neolinustatin to yield linamarin and lotaustralin, respectively. Linustatinase was purified to homogeneity and represents a heterodimeric glycoprotein composed of subunits with 39 and 19 kDa, respectively. The substrate specificity of linustatinase was flexible, i.e. a broader spectrum of glycogenic and non-glycogenic β-bis-glucosides with β-1,6, β-1,3, or β-1,4 linkages was accepted but the highest activity was exhibited towards linustatin. The β-diglucosidase did not catalyze the cleavage of monoglucosides with the exception of the cyanogenic monoglucoside dhurrin. Linustatin and neolinustatin acted as feedback inhibitors constraining the reactions at 10 mM (linustatin) and 5 mM (neolinustatin), respectively. Linustinase activity appeared in 5 bands when using chromatofocusing column chromatography. All of those proteins had similar molecular weights and subunit composition and peptide mapping indicated similar peptide structures. However, the question whether these proteins represent isoenzymes or are artifacts of the protein-ampholyte interactions remained unresolved.
2. lotaustralin + H2O => (2R)-2-hydroxy-2-methylbutanenitrile + D-glucopyranose (EC 3.2.1.21; RXN-9674)
   enzyme: lotaustralin beta-glucosidase [Lotus japonicus], encoded by BGD4, BGD2; evidence: PMID 18467457. Note: Two homologous genes encoding beta-glucosidases have been cloned from Lotus japonicus. Both genes are exclusively expressed in leaves. The two heterologously expressed proteins have similar catalytic properties and substrate profiles. Both proteins hydrolyzed lotaustralin, rhodiocyanoside A, prunasin, dhurrin and linamarin. Linamarin is a poor substrate, having a Km 10-fold higher than that of lotaustralin.
   enzyme: lotaustralin β-glycosidase [Hevea brasiliensis], gene not recorded (protein β-glucosidase); evidence: PMID 16665288. Note: A protein exhibiting β-glycosidase (linamarase) activity was purified to homogeneity from leaves of Hevea brasiliensis. This protein was the only monosaccharide β-glycosidase that could be identified in Hevea. The β-glycosidase consequently accepted a broad spectrum of glucogenic substrates which included both β-glucosides and β-galactosides, hence hydrolyzing all β-glucosides naturally occurring in Hevea brasiliensis. For this reason, the term β-glycosidase instead of β-glucosidase was chosen to properly describe the scope of enzymatic activity. The enzyme did not catalyze the cleavage of diglucosides indicating its nature as monoglycoside-glucosidase. Glucosyl-piperidin competitively inhibited β-glucosidase activity and galactosyl-piperidin the β-galactosidase activity, respectively indicating the same reaction center of the enzyme for cleavage. This non-specific β-glycosidase was active as monomer as well as in its oligomeric forms which were rapidly formed by dissoziation-assoziation processes under experimental conditions. However, all oligomers were based on a multiple of one single monomeric form as could be demonstrated by SDS-PAGE. It has been proposed that in vivo the various oligomeric forms could display different catalytic properties hence exhibiting a more specific substrate preference but this remains to be shown.
   enzyme: lotustralinase (β-glucosidase) [Linum usitatissimum], gene not recorded; inhibited by D-glucono-1,5-lactone (competitive); evidence: PMID 3936419, 7925245. Note: Seeds of Linum usitatissimum were used to isolate limarase, an enzyme that was shown to catalyze the cleavage of the cyanogenic monoglucosides linamarin and lotaustralin to yield acetone cyanohydrin and (2R)-2-hydroxy-2-methylbutanenitrile, respectively. Linamarase was purified to homogeneity and represents a heterodecameric glycoprotein composed of subunits with 62.5 and 65 kDa, respectively. The substrate specificity of linamarase was flexible, i.e. a broader spectrum of glycogenic and non-glycogenic monoglucosides was accepted but the highest activity was exhibited towards linamarin. The β-glucosidase was specific for the cleavage of monoglucosides and did not catalyze the cleavage of diglucosides. The structure and substructure of limarinase was questioned later on, proposing an additional smaller subunit of 30 to 35 kDa in addition to the 62.5 and 65 kDa subunits. However, no further research regarding the structural composition of flax linamarase has been published to date.
3. (2R)-2-hydroxy-2-methylbutanenitrile => hydrogen cyanide + butan-2-one (EC 4.1.2.46; RXN-11733)
   enzyme: (S)-hydroxynitrile lyase [Hevea brasiliensis], gene not recorded. Note: The (S)-hydroxynitrile lyase (Hnl) was partially purified from leaves of Hevea brasiliensis. The Hnl was shown to catalyze the dissoziation of acetone cyanohydrin, (2R)-2-hydroxy-2-methylbutanenitrile and (S)-mandelonitrile but was most active towards acetone cyanohydrin. The ratio between lyase and linamarase activity was 4.8 indicating that the lyase activity was not the limiting step in the overall reaction, therefore resulting in cyanogenesis without any delay. This was considered important as developmental studies on Helvea leaves demonstrated that the rate with which the repellent level of hydrogen cyanide was reached was more important than the final level of hydrogen cyanide.
   enzyme: (2R)-2-hydroxy-2-methylbutanenitrile lyase [Linum usitatissimum], gene not recorded (protein aliphatic (R)-hydroxynitrile lyase); evidence: PMID 3377504, 9030531. Note: Hydroxynitrile lyases (HNL) are involved in the catabolism of cyanogenic glycosides in cyanogenic plants. Two main types have been described, discerned by the presence or absence of the prosthetic group FAD. Among non-flavoprotein HNLs, both (S-specific and R-specific enzymes have been described. The enzyme from flax (Linum usitatissimum) is R-specific. (for an S-specific enzyme, see (S)-hydroxynitrile lyase from Manihot esculenta). The enzyme has been purified from its native host to homogeneity and found to be a homodimer. A full-length cDNA clone encoding the enzyme has been purified, sequenced, and expressed in E. coli. Since expression of the HNL gene in E. coli resulted in low expression, a myc-His-tagged cDNA has been cloned under control of the methanol-inducible AOX1 (alcohol oxidase) promotor and expressed in Komagataella pastoris. The recombinant enzyme expressed at high levels and was kinetically indistinguishable from the native flax enzyme. Purified enzyme had activity of 40 U/mg. The enzyme contains 2-4 mol zinc per mol protein, and is similar to members of the Zn2+-containing alcohol dehydrogenases. Even though the enzyme role in vivo is to produce hydrogen cyanide, it can catalyze the stereoselective synthesis of aliphatic (R) -cyanohydrins in vitro. Several aliphatic aldehydes and ketones, e.g. propionaldehyde, butyraldehyde, isobutyraldehyde, pivalaldehyde, methacrolein, 2-pentanone and butanone, could be converted to the respective (R)-cyanohydrins with high enantiomeric excess.

Genes (2): BGD4, BGD2

Identifier: PWY-7092
Pathway class: Cyanogenic Glucoside Degradation
Linked pathways: hydrogen cyanide -> cyanide detoxification I
Expected taxonomic range: Spermatophyta
References: PMID 9431670, 22404468, 16665975, 16665288, 3936419

Summary:
The evolutionary ancient concept of utilizing the bioactivation of cyanogenic glucosides to deter predators belongs to the most effective defense principles plants have developed over time. More than 3000 species from 130 plant families have developed the ability to biosynthesize about 70 different cyanogenic glucosides for the purpose of fending off herbivores [PMID 9431670] [PMID 22404468]. In addition, the bioactivation of cyanogenic glucosides has also been found to serve as N-storage in non-cyanogenic compounds and alternative source for amino acid synthesis (see cyanide detoxification I). Cyanogenesis, the release of hydrogen cyanide from cyanogenic glucosides after tissue disruption takes place in the leaves where most of the cyanogens reside. According to the 'linustatin pathway' [PMID 16665975] the cyanogenic glucosides biosynthesized in the seed must be transported to the vacuoles in the leaves. Because of the existence of monosaccharide β-glucosidases in the apoplastic space cyanogens are transported as disaccharides which are not hydrolyzed by those β-glucosidases [PMID 16665288]. For this reason linamarin (valine derived) and linustatin co-occur in plants forming a functioning unit of transport vehicle and executing molecule [PMID 16665975]. A similar relationship exists between lotaustralin (isoleucine derived) and neolinustatin where neolinustatin represents the protected transport form and neolinustatin the hydrogen cyanide releasing cyanogen. However, similar to linustatin bioactivation in Hevea brasiliensis the formed hydrogen cyanide is re-fixed by a β-cyanoalanine synthase (see cyanide detoxification I), hence converted to non-cyanogenic compounds. The enzymes involved in the cyanogenesis of neolinustatin, i.e. β-diglucosidase [PMID 3936419], β-glucosidase [PMID 16665288] [PMID 3936419] and (S)-hydroxynitrile lyases have all been identified and biochemically characterized.
